MNXR118462: reaction in the MetaNetX namespace

Reaction: FMNH2 + a 7,8-dihydroxy-long-chain acyl-[acp] + O2 = O-(S-7-oxoheptanoylpantetheine-4'-phosphoryl)serine residue + FMN + an n-alkanal + 2 H2O
Not balanced or not checked.
Compounds:
- FMNH2 (MNXM1107623; chebi:57618), C17H21N4O9P, charge -2, SMILES CC1=C(C)C=C2C(=C1)NC1=C(NC(=O)NC1=O)N2C[C@H](O)[C@H](O)[C@H](O)COP(=O)([O-])[O-]
- a 7,8-dihydroxy-long-chain acyl-[acp] (MNXM114478; metacycM:7-8-Dihydroxyacyl-acyl-carrier-proteins), C27H48N3O11PS*3, charge -1, SMILES [*]CCCCCC(O)C(O)CCCCCC(=O)SCCNC(=O)CCNC(=O)[C@H](O)C(C)(C)COP(=O)([O-])OC[C@H](N[*])C([*])=O
- O2 (MNXM735438; chebi:15379), O2, charge 0, SMILES O=O
- O-(S-7-oxoheptanoylpantetheine-4'-phosphoryl)serine residue (MNXM114468; chebi:136910), C21H35N3O10PS*2, charge -1, SMILES [*]N[C@@H](COP(=O)([O-])OCC(C)(C)[C@@H](O)C(=O)NCCC(=O)NCCSC(=O)CCCCCC=O)C([*])=O
- FMN (MNXM1364147; chebi:17621), C17H21N4O9P, charge 0, SMILES CC1=C(C)C=C2C(=C1)N=C1C(=O)NC(=O)N=C1N2C[C@H](O)[C@H](O)[C@H](O)COP(=O)(O)O
- an n-alkanal (MNXM726972; chebi:12834), C3H5O*, charge 0, SMILES [*]CCC=O
- H2O (WATER; mnx:WATER), H2O, charge 0, SMILES [H]O[H]

The same reaction in each source database:
- MetaCyc RXN-13991: a 7,8-dihydroxy-long-chain acyl-[acp] + dioxygen + a reduced flavodoxin => 7-oxoheptanoyl-[acyl-carrier-protein] + a 1-alkanal + 2 H2O + an oxidized flavodoxin
